EC 1.14.13.162: 2,5-diketocamphane 1,2-monooxygenase (BRENDA)
Class: Oxidoreductases > Acting on paired donors, with incorporation or reduction of molecular oxygen > With NADH or NADPH as one donor, and incorporation of one atom of oxygen into the other donor
transferred to EC 1.14.14.108